Target: RECQL4
Organism: Homo sapiens
Identifier: O94761
Protein name: ATP-dependent DNA helicase Q4

Regulation collected from pathway and interaction resources:
1. CDK1 (Cyclin-dependent kinase 1) activates RECQL4 [PhosphoSite, REACH, RLIMS-P, SIGNOR; PMID 29229926, 31519754]
2. UBR1 (E3 ubiquitin-protein ligase UBR1) activates RECQL4 [SIGNOR, SPIKE; PMID 15317757, 20096650]
3. UBR2 (E3 ubiquitin-protein ligase UBR2) activates RECQL4 [SIGNOR, SPIKE; PMID 15317757, 20096650]
4. CDK2 (Cyclin-dependent kinase 2) activates RECQL4 [PhosphoSite, REACH, SIGNOR; PMID 29229926]
5. EP300 (Histone acetyltransferase p300) inhibits RECQL4 [SPIKE; PMID 19299466]
6. MCM10 (Protein MCM10 homolog) inhibits RECQL4 [SIGNOR; PMID 19696745]
7. TP53 (Cellular tumor antigen p53) inhibits RECQL4 [SPIKE, Wang; PMID 15674334]
8. SP1 (Transcription factor Sp1) induces transcription of RECQL4 [TRRUST, DoRothEA confidence D; PMID 10552928, 15674334]
9. HDAC1 (Histone deacetylase 1) represses transcription of RECQL4 [TRRUST; PMID 15674334]
10. TFAP2A (Transcription factor AP-2-alpha) induces transcription of RECQL4 [ExTRI, NTNU.Curated, RegNetwork, TRED, DoRothEA confidence D; PMID 10552928]
11. TP53 (Cellular tumor antigen p53) induces transcription of RECQL4 [ExTRI, GEREDB, NTNU.Curated, TRRUST, DoRothEA confidence D; PMID 15674334]
12. Phosphorylation at Ser89 by CDK1 [PhosphoSite, REACH; PMID 29229926]; CDK2 [PhosphoSite, REACH; PMID 29229926]
13. Phosphorylation at Ser251 by CDK1 [PhosphoSite, REACH, RLIMS-P, SIGNOR; PMID 29229926]; CDK2 [PhosphoSite, REACH, SIGNOR; PMID 29229926]
14. Binding partners, no direction known: PARP1 [SPIKE; PMID 16949575]; PRSS23 [HPRD, SPIKE; PMID 16169070]

Intercellular roles and location: intracellular, transmembrane